MNXR199761: reaction in the MetaNetX namespace

Reaction: acetyl-CoA + deacetyl-hectochlorin = Hectochlorin + CoA
Mass and charge balanced.
Compounds:
- acetyl-CoA (MNXM1104266; chebi:57288), C23H34N7O17P3S, charge -4, SMILES CC(=O)SCCNC(=O)CCNC(=O)[C@H](O)C(C)(C)COP(=O)([O-])OP(=O)([O-])OC[C@H]1O[C@@H](N2C=NC3=C2N=CN=C3N)[C@H](O)[C@@H]1OP(=O)([O-])[O-]
- deacetyl-hectochlorin (MNXM1559683; metacycM:CPD-25510), C25H32Cl2N2O8S2, charge 0, SMILES C[C@@H]1C(=O)O[C@@H](C(C)(C)O)C2=NC(=CS2)C(=O)OC(C)(C)[C@H](O)C2=NC(=CS2)C(=O)O[C@H]1CCCC(C)(Cl)Cl
- Hectochlorin (MNXM1399223; chebi:217551), C27H34Cl2N2O9S2, charge 0, SMILES CC(=O)O[C@@H]1C2=NC(=CS2)C(=O)O[C@@H](CCCC(C)(Cl)Cl)[C@H](C)C(=O)O[C@@H](C(C)(C)O)C2=NC(=CS2)C(=O)OC1(C)C
- CoA (MNXM727276; chebi:57287), C21H32N7O16P3S, charge -4, SMILES CC(C)(COP(=O)([O-])OP(=O)([O-])OC[C@H]1O[C@@H](N2C=NC3=C2N=CN=C3N)[C@H](O)[C@@H]1OP(=O)([O-])[O-])[C@@H](O)C(=O)NCCC(=O)NCCS

The same reaction in each source database:
- MetaCyc RXN-23069: acetyl-CoA + deacetyl-hectochlorin => hectochlorin + coenzyme A
